UMP biosynthesis via de novo pathway in Xylella fastidiosa (strain M23)

Class: Pyrimidine metabolism

Sub-pathway: orotate from (S)-dihydroorotate (quinone route)
Step 1 of 1: Dihydroorotate dehydrogenase (quinone), gene pyrD (XfasM23_2058), UniProt B2I9T5, EC 1.3.5.2
  (S)-dihydroorotate + a quinone = orotate + a quinol [RHEA:30187]
  Cofactors: FMN
  Location: Cell membrane; Peripheral membrane protein
  Evidence for the pathway: by sequence model

Sub-pathway: UMP from orotate
Step 1 of 2: Orotate phosphoribosyltransferase, gene pyrE (XfasM23_0115), UniProt B2I6N0, EC 2.4.2.10
  orotidine 5'-phosphate + diphosphate = orotate + 5-phospho-alpha-D-ribose 1-diphosphate [RHEA:10380]
  Cofactors: Mg(2+)
  Evidence for the pathway: by sequence model
Step 2 of 2: Orotidine 5'-phosphate decarboxylase, gene pyrF (XfasM23_0025), UniProt B2I656, EC 4.1.1.23
  orotidine 5'-phosphate + H(+) = UMP + CO2 [RHEA:11596]
  Evidence for the pathway: by sequence model
